A compound

Properties
- Formula: C21H25ClO3
- Exact mass: 360.1492
- Mol weight: 360.87

Pathways
- Peroxisome proliferator-activated receptor (PPAR) agonists (map07222)

The compound described above: AL-294
KEGG compound C17302
Also called: Ethyl 2-chloro-3-(4-(2-methyl-2-phenylpropoxy)phenyl)propanoate

Cross-references
- CAS: 62516-91-0
- PubChem: 96023683
- ChEBI: 81003
- NIKKAJI: J40.896D
